Sodium- and chloride-dependent glycine transporter 2 (Sodium- and chloride-dependent glycine transporter 1, SLC6A9, UniProt P48067)

Organism: Homo sapiens

Function:
Terminates the action of glycine by its high affinity sodium-dependent reuptake into presynaptic terminals. May play a role in regulation of glycine levels in NMDA receptor-mediated neurotransmission.

Transport:
Glycine: Extracellular Space => Cytosol; transporter in Cell Membrane